HEPARIN-GLUCOSAMINE (cpd27210) in ModelSEED biochemistry

formula C62H97N4O52R3, charge 0; SMILES *[NH2+][C@@H](CO[C@@H]1OC[C@@H](O[C@@H]2O[C@H](CO)[C@H](O)[C@H](O[C@@H]3O[C@H](CO)[C@H](O)[C@H](O[C@@H]4O[C@H](C(=O)[O-])[C@@H](O[C@H]5O[C@H](CO)[C@@H](O[C@H]6O[C@@H](C(=O)[O-])[C@@H](O[C@H]7O[C@H](CO)[C@@H](O[C@H]8O[C@H](C(=O)[O-])[C@@H](O[C@H]9O[C@H](CO)[C@@H](O[C@H]%10O[C@@H](C(=O)[O-])[C@@H](O*)[C@H](O)[C@H]%10O)[C@H](O)[C@H]9[NH3+])[C@H](O)[C@H]8O)[C@H](O)[C@H]7[NH3+])[C@H](O)[C@H]6O)[C@H](O)[C@H]5[NH3+])[C@H](O)[C@H]4O)[C@H]3O)[C@H]2O)[C@H](O)[C@H]1O)C(*)=O

Synonyms: a [heparan sulfate]-glucosamine; a deacetylated heparosan-[core protein]

MetaCyc HEPARIN-GLUCOSAMINE

Formed in:
- H2O + Heparan-NAc-Glc <=> Acetate + HEPARIN-GLUCOSAMINE (rxn21941, EC 3.1.1.-)
- H2O + Heparan-sulfate-L-iduronate <=> Acetate + H+ + HEPARIN-GLUCOSAMINE (rxn58316)
Consumed in:
- 3-phosphoadenylylsulfate + HEPARIN-GLUCOSAMINE <=> Adenosine 3-5-bisphosphate + H+ + HEPARIN-GLUCOSAMINE-3-O-SULFATE (rxn17736, EC 2.8.2.30)
- 3-phosphoadenylylsulfate + HEPARIN-GLUCOSAMINE <=> Adenosine 3-5-bisphosphate + 2 H+ + Heparan-sulfate-D-GlcNS (rxn19888, EC 2.8.2.8)